Chorismate biosynthesis in Rhizobium johnstonii (strain DSM 114642 / LMG 32736 / 3841) (Rhizobium leguminosarum bv. viciae)

Class: Metabolic intermediate biosynthesis

Sub-pathway: chorismate from D-erythrose 4-phosphate and phosphoenolpyruvate
Step 2 of 7: 3-dehydroquinate synthase, gene aroB (RL4352), UniProt Q1MB46, EC 4.2.3.4
  7-phospho-2-dehydro-3-deoxy-D-arabino-heptonate = 3-dehydroquinate + phosphate [RHEA:21968]
  Cofactors: Co(2+), Zn(2+), NAD(+)
  Location: Cytoplasm
  Evidence for the pathway: by sequence model
Step 3 of 7: 3-dehydroquinate dehydratase, gene aroQ (RL2090), UniProt Q1MHI1, EC 4.2.1.10
  3-dehydroquinate = 3-dehydroshikimate + H2O [RHEA:21096]
  Evidence for the pathway: by sequence model
Step 6 of 7: 3-phosphoshikimate 1-carboxyvinyltransferase, gene aroA (RL0108), UniProt Q1MN56, EC 2.5.1.19
  3-phosphoshikimate + phosphoenolpyruvate => 5-O-(1-carboxyvinyl)-3-phosphoshikimate + phosphate [RHEA:21256]
  Location: Cytoplasm
  Function: Catalyzes the transfer of the enolpyruvyl moiety of phosphoenolpyruvate (PEP) to the 5-hydroxyl of shikimate-3-phosphate (S3P) to produce enolpyruvyl shikimate-3-phosphate and inorganic phosphate.
  Evidence for the pathway: by sequence model
Step 7 of 7: Chorismate synthase, gene aroC (RL1007), UniProt Q1MKK1, EC 4.2.3.5
  5-O-(1-carboxyvinyl)-3-phosphoshikimate = chorismate + phosphate [RHEA:21020]
  Cofactors: FMNH2
  Function: Catalyzes the anti-1,4-elimination of the C-3 phosphate and the C-6 proR hydrogen from 5-enolpyruvylshikimate-3-phosphate (EPSP) to yield chorismate, which is the branch point compound that serves as the starting substrate for the three terminal pathways of aromatic amino acid biosynthesis. This reaction introduces a second double bond into the aromatic ring system.
  Evidence for the pathway: by sequence model
